20-hydroxy-13-14 epoxy-prefusarin (cpd34821) in ModelSEED biochemistry

formula C22H29NO5, charge 0, mass 387.475; SMILES C/C=C(\C=C(C)\C=C(C)\C=C\C=C(/C)C(=O)[C@]12O[C@H]1[C@@H](CCO)NC2=O)CO; InChIKey JRILNOGTDDRWKP-LXBAPMGGSA-N

MetaCyc CPD-18060

Formed in:
- NADPH + O2 + H+ + 20-hydroxy-prefusarin => H2O + NADP + 20-hydroxy-13-14 epoxy-prefusarin (rxn45776)
Consumed in:
- NADPH + O2 + H+ + 20-hydroxy-13-14 epoxy-prefusarin => H2O + NADP + 20-hydroxy-fusarin (rxn43952)